# Scavenger receptor class B member 1 (gene SCARB1, UniProt Q8WTV0, HMDBP02237, locus 12q24.31); also called CD36 and LIMPII analogous 1, CD36 antigen, CD36 antigen-like 1, CLA-1, Collagen type I receptor, thrombospondin receptor-like 1, SR-BI, SRB1

Organism: Homo sapiens
Type: enzyme
Location: Cell membrane; Membrane; Multi-pass membrane protein; Multi-pass membrane protein; caveola
General function: Involved in cell adhesion
Specific function: Receptor for different ligands such as phospholipids, cholesterol ester, lipoproteins, phosphatidylserine and apoptotic cells. Probable receptor for HDL, located in particular region of the plasma membrane, called caveolae. Facilitates the flux of free and esterified cholesterol between the cell surface and extracellular donors and acceptors, such as HDL and to a lesser extent, apoB-containing lipoproteins and modified lipoproteins. Probably involved in the phagocytosis of apoptotic cells, via its phosphatidylserine binding activity. Receptor for hepatitis C virus glycoprotein E2. Binding between SCARB1 and E2 was found to be independent of the genotype of the viral isolate. Plays an important role in the uptake of HDL cholesteryl ester
Domains: CD36 (PF01130)

## Associated metabolites
CE(18:2(9Z,12Z)); CE(16:1(9Z)); CE(16:0); CE(18:1(9Z)); CE(12:0); CE(5:0); CE(10:0); CE(18:1(11Z)); CE(20:1(11Z)); CE(14:0); CE(20:4(5Z,8Z,11Z,14Z)); CE(22:0); CE(24:1(15Z)); CE(22:4(7Z,10Z,13Z,16Z)); CE(20:5(5Z,8Z,11Z,14Z,17Z)); CE(22:6(4Z,7Z,10Z,13Z,16Z,19Z)); CE(20:2(6Z,9Z)); CE(20:3(8Z,11Z,14Z)); CE(22:2(13Z,16Z)); CE(19:0); CE(20:0); CE(14:1(9Z)); CE(18:0); CE(18:3(6Z,9Z,12Z)); CE(18:3(9Z,12Z,15Z)); CE(20:4(8Z,11Z,14Z,17Z)); CE(22:1(13Z)); CE(20:3(5Z,8Z,11Z)); CE(22:5(4Z,7Z,10Z,13Z,16Z)); CE(22:5(7Z,10Z,13Z,16Z,19Z)); CE(24:0); PS(16:0/16:0); PS(18:0/18:1(9Z)); PS(18:0/20:0); PS(18:0/20:4(8Z,11Z,14Z,17Z)); PS(18:0/22:5(7Z,10Z,13Z,16Z,19Z)); PS(18:0/22:6(4Z,7Z,10Z,13Z,16Z,19Z)); PS(14:0/14:0); PS(14:0/14:1(9Z)); PS(14:0/16:0); PS(14:0/16:1(9Z)); PS(14:0/18:0); PS(14:0/18:1(9Z)); PS(14:0/18:2(9Z,12Z)); PS(14:0/18:3(9Z,12Z,15Z)); PS(14:0/20:3(8Z,11Z,14Z)); PS(14:0/20:4(5Z,8Z,11Z,14Z)); PS(14:0/22:6(4Z,7Z,10Z,13Z,16Z,19Z)); PS(14:1(9Z)/14:0); PS(14:1(9Z)/14:1(9Z)); PS(14:1(9Z)/16:0); PS(14:1(9Z)/16:1(9Z)); PS(14:1(9Z)/18:0); PS(14:1(9Z)/18:1(9Z)); PS(14:1(9Z)/18:2(9Z,12Z)); PS(14:1(9Z)/18:3(9Z,12Z,15Z)); PS(14:1(9Z)/20:3(8Z,11Z,14Z)); PS(14:1(9Z)/20:4(5Z,8Z,11Z,14Z)); PS(14:1(9Z)/22:6(4Z,7Z,10Z,13Z,16Z,19Z)); PS(16:0/14:0); PS(16:0/14:1(9Z)); PS(16:0/16:1(9Z)); PS(16:0/18:0); PS(16:0/18:1(9Z)); PS(16:0/18:2(9Z,12Z)); PS(16:0/18:3(9Z,12Z,15Z)); PS(16:0/20:3(8Z,11Z,14Z)); PS(16:0/20:4(5Z,8Z,11Z,14Z)); PS(16:0/22:6(4Z,7Z,10Z,13Z,16Z,19Z)); PS(16:1(9Z)/14:0); PS(16:1(9Z)/14:1(9Z)); PS(16:1(9Z)/16:0); PS(16:1(9Z)/16:1(9Z)); PS(16:1(9Z)/18:0); PS(16:1(9Z)/18:1(9Z)); PS(16:1(9Z)/18:2(9Z,12Z)); PS(16:1(9Z)/18:3(9Z,12Z,15Z)); PS(16:1(9Z)/20:3(8Z,11Z,14Z)); PS(16:1(9Z)/20:4(5Z,8Z,11Z,14Z)); PS(16:1(9Z)/22:6(4Z,7Z,10Z,13Z,16Z,19Z)); PS(18:0/14:0); PS(18:0/14:1(9Z)); PS(18:0/16:0); PS(18:0/16:1(9Z)); PS(18:0/18:0); PS(18:0/18:2(9Z,12Z)); PS(18:0/18:3(9Z,12Z,15Z)); PS(18:0/20:3(8Z,11Z,14Z)); PS(18:0/20:4(5Z,8Z,11Z,14Z)); PS(18:1(9Z)/14:0); PS(18:1(9Z)/14:1(9Z)); PS(18:1(9Z)/16:0); PS(18:1(9Z)/16:1(9Z)); PS(18:1(9Z)/18:0); PS(18:1(9Z)/18:1(9Z)); PS(18:1(9Z)/18:2(9Z,12Z)); PS(18:1(9Z)/18:3(9Z,12Z,15Z)); PS(18:1(9Z)/20:3(8Z,11Z,14Z)); PS(18:1(9Z)/20:4(5Z,8Z,11Z,14Z)); PS(18:1(9Z)/22:6(4Z,7Z,10Z,13Z,16Z,19Z)); PS(18:2(9Z,12Z)/14:0); PS(18:2(9Z,12Z)/14:1(9Z)); PS(18:2(9Z,12Z)/16:0); PS(18:2(9Z,12Z)/16:1(9Z)); PS(18:2(9Z,12Z)/18:0); PS(18:2(9Z,12Z)/18:1(9Z)); PS(18:2(9Z,12Z)/18:2(9Z,12Z)); PS(18:2(9Z,12Z)/18:3(9Z,12Z,15Z)); PS(18:2(9Z,12Z)/20:3(8Z,11Z,14Z)); PS(18:2(9Z,12Z)/20:4(5Z,8Z,11Z,14Z)); PS(18:2(9Z,12Z)/22:6(4Z,7Z,10Z,13Z,16Z,19Z)); PS(18:3(9Z,12Z,15Z)/14:0); PS(18:3(9Z,12Z,15Z)/14:1(9Z)); PS(18:3(9Z,12Z,15Z)/16:0); PS(18:3(9Z,12Z,15Z)/16:1(9Z)); PS(18:3(9Z,12Z,15Z)/18:0); PS(18:3(9Z,12Z,15Z)/18:1(9Z)); PS(18:3(9Z,12Z,15Z)/18:2(9Z,12Z)); PS(18:3(9Z,12Z,15Z)/18:3(9Z,12Z,15Z)); PS(18:3(9Z,12Z,15Z)/20:3(8Z,11Z,14Z)); PS(18:3(9Z,12Z,15Z)/20:4(5Z,8Z,11Z,14Z)); PS(18:3(9Z,12Z,15Z)/22:6(4Z,7Z,10Z,13Z,16Z,19Z)); PS(20:3(8Z,11Z,14Z)/14:0); PS(20:3(8Z,11Z,14Z)/14:1(9Z)); PS(20:3(8Z,11Z,14Z)/16:0); PS(20:3(8Z,11Z,14Z)/16:1(9Z)); PS(20:3(8Z,11Z,14Z)/18:0); PS(20:3(8Z,11Z,14Z)/18:1(9Z)); PS(20:3(8Z,11Z,14Z)/18:2(9Z,12Z)); PS(20:3(8Z,11Z,14Z)/18:3(9Z,12Z,15Z)); PS(20:3(8Z,11Z,14Z)/20:3(8Z,11Z,14Z)); PS(20:3(8Z,11Z,14Z)/20:4(5Z,8Z,11Z,14Z)); PS(20:3(8Z,11Z,14Z)/22:6(4Z,7Z,10Z,13Z,16Z,19Z)); PS(20:4(5Z,8Z,11Z,14Z)/14:0); PS(20:4(5Z,8Z,11Z,14Z)/14:1(9Z)); PS(20:4(5Z,8Z,11Z,14Z)/16:0); PS(20:4(5Z,8Z,11Z,14Z)/16:1(9Z)); PS(20:4(5Z,8Z,11Z,14Z)/18:0); PS(20:4(5Z,8Z,11Z,14Z)/18:1(9Z)); PS(20:4(5Z,8Z,11Z,14Z)/18:2(9Z,12Z)); PS(20:4(5Z,8Z,11Z,14Z)/18:3(9Z,12Z,15Z)); PS(20:4(5Z,8Z,11Z,14Z)/20:3(8Z,11Z,14Z)); PS(20:4(5Z,8Z,11Z,14Z)/20:4(5Z,8Z,11Z,14Z)); PS(20:4(5Z,8Z,11Z,14Z)/22:6(4Z,7Z,10Z,13Z,16Z,19Z)); PS(22:6(4Z,7Z,10Z,13Z,16Z,19Z)/14:0); PS(22:6(4Z,7Z,10Z,13Z,16Z,19Z)/14:1(9Z)); PS(22:6(4Z,7Z,10Z,13Z,16Z,19Z)/16:0); PS(22:6(4Z,7Z,10Z,13Z,16Z,19Z)/16:1(9Z)); PS(22:6(4Z,7Z,10Z,13Z,16Z,19Z)/18:0); PS(22:6(4Z,7Z,10Z,13Z,16Z,19Z)/18:1(9Z)); PS(22:6(4Z,7Z,10Z,13Z,16Z,19Z)/18:2(9Z,12Z)); PS(22:6(4Z,7Z,10Z,13Z,16Z,19Z)/18:3(9Z,12Z,15Z)); PS(22:6(4Z,7Z,10Z,13Z,16Z,19Z)/20:3(8Z,11Z,14Z)); PS(22:6(4Z,7Z,10Z,13Z,16Z,19Z)/20:4(5Z,8Z,11Z,14Z)); PS(22:6(4Z,7Z,10Z,13Z,16Z,19Z)/22:6(4Z,7Z,10Z,13Z,16Z,19Z)); Phosphatidylserine (PMID 15541376, 14594995, 15791597, 16371234, 16530182); Cholesteryl ether

## Gene Ontology
Component: membrane; cell part
Process: cellular process; cell adhesion

## References
PMID 19159218, PMID 15489334, PMID 12966036, PMID 7689561, PMID 12356718, PMID 12016218, PMID 12913001, PMID 12519372